Relations of Homo sapiens TFCP2L1 in Comparative Toxicogenomics Database, through Pathway Commons
This database curates links between chemicals and genes. Its gene-to-gene pairs are inferred by rule, often only because both genes are linked to the same chemical, so the cited papers may not show a direct effect.

TFCP2L1 has its expression controlled by NOG [PMID 27188386].
TFCP2L1 is affected by 17beta-estradiol [PMID 31614463]; CGP 52608 [PMID 28238834]; Lactic Acid [PMID 30851411]; aristolochic acid A [PMID 33212167]; benzo[a]pyrene [PMID 27901495, 30157460]; bisphenol A [PMID 31601247]; butanal [PMID 26079696]; calcitriol [PMID 26485663]; copper(II) sulfate [PMID 19549813]; deoxynivalenol [PMID 33890134]; dimethylarsinous acid [PMID 23876855]; dorsomorphin [PMID 27188386]; entinostat [PMID 26272509, 27188386]; ethanol [PMID 28986285, 30319688]; glycidyl methacrylate [PMID 36641056]; methylmercury chloride [PMID 23903816]; nickel atom [PMID 24084258, 24768652, 25583101]; panobinostat [PMID 26272509, 27188386]; progesterone [PMID 21540246]; propanal [PMID 26079696]; silicon dioxide [PMID 25351596, 25895662]; sodium arsenite [PMID 34032870]; trichostatin A [PMID 24935251]; urethane [PMID 28818685]; valproic acid [PMID 25979313, 26272509, 27188386, 28001369].
TFCP2L1 is affected by zoledronic acid [PMID 24714768].
TFCP2L1 is in a complex with RORA.